Curated chemical-gene interactions, Comparative Toxicogenomics Database
Organism: Sus scrofa

Effects on cell and tissue processes:
- [Bungarotoxins affects metabolic process] which results in increased abundance of the compound, in Serum (PMID 34343594)

Compound: 16-hydroxypalmitic acid (MeSH C063407)
